Dinitrochlorobenzene
Homo, Comparative Toxicogenomics Database, MeSH D004137

Dinitrochlorobenzene results in increased expression of protein:
- CD86, ICAM1 (PMID 21628959)

Dinitrochlorobenzene results in increased phosphorylation of protein:
- MAP3K5 (PMID 21628959)

Interactions in context:
- Acetylcysteine inhibits the reaction [Dinitrochlorobenzene results in increased expression of CD86 protein] (PMID 21628959)
- Acetylcysteine inhibits the reaction [Dinitrochlorobenzene results in increased expression of ICAM1 protein] (PMID 21628959)
